H2BC26
Organism: Homo sapiens
Identifier: Q8N257
Protein name: Histone H2B type 3-B

Regulation collected from pathway and interaction resources:
1. RPS6KA5 (Ribosomal protein S6 kinase alpha-5) acts on H2BC26 [HPRD, PhosphoPoint; PMID 10469656, 15010469]
2. BRD2 (Bromodomain-containing protein 2) acts on H2BC26 [HPRD, PhosphoPoint; PMID 14731392]
3. KAT8+MSL1+MSL2+MSL3 complex inhibits H2BC26 [SIGNOR; PMID 21726816]
4. SLBP (Histone RNA hairpin-binding protein) activates H2BC26 [SIGNOR; PMID 19155325]
5. STK4 (Serine/threonine-protein kinase 4) acts on H2BC26 [dbPTM; PMID 12757711]
6. FOXP3 (Forkhead box protein P3) regulates transcription of H2BC26 [HTRIdb; PMID 20554955]
7. HIF1A (Hypoxia-inducible factor 1-alpha) regulates transcription of H2BC26 [HTRIdb; PMID 19828020]
8. Phosphorylation at Ser15 by STK4 [dbPTM; PMID 12757711]
9. Monoubiquitination at Lys35 by MSL3 [SIGNOR; PMID 21726816]; MSL1 [SIGNOR; PMID 21726816]; MSL2 [SIGNOR; PMID 21726816]; KAT8 [SIGNOR; PMID 21726816]

Intercellular roles and location: intracellular